Reaction catalysed:
- 2-succinylbenzoyl-CoA + H(+) = 1,4-dihydroxy-2-naphthoyl-CoA + H2O
Rhea reactions: 2-succinylbenzoyl-CoA + H(+) = 1,4-dihydroxy-2-naphthoyl-CoA + H2O (RHEA:26562)
Cofactors recorded on its proteins: hydrogencarbonate (18)
Pathways recorded on its proteins:
- Quinol/quinone metabolism; 1,4-dihydroxy-2-naphthoate biosynthesis; 1,4-dihydroxy-2-naphthoate from chorismate (20)
- Quinol/quinone metabolism; menaquinone biosynthesis (20)

Swiss-Prot proteins (21 in 21 organisms):
- Arabidopsis thaliana (Mouse-ear cress): MENB (Q8GYN9)
- Bacillus subtilis (strain 168): menB (P23966)
- Cyanidium caldarium (Red alga): menB (Q9TM10)
- Escherichia coli (strain K12): menB (P0ABU0)
- Escherichia coli O6:H1 (strain CFT073 / ATCC 700928 / UPEC): menB (P0ABU1)
- Haemophilus influenzae (strain ATCC 51907 / DSM 11121 / KW20 / Rd): menB (P44960)
- Mycobacterium tuberculosis (strain ATCC 25618 / H37Rv): menB (P9WNP5)
- Mycobacterium tuberculosis (strain CDC 1551 / Oshkosh): menB (P9WNP4)
- Mycolicibacterium smegmatis (strain ATCC 700084 / mc(2)155) (Mycobacterium smegmatis): menB (A0QRD3)
- Pasteurella multocida (strain Pm70): menB (Q9CLV5)
- Salmonella typhimurium (strain LT2 / SGSC1412 / ATCC 700720): menB (Q7CQ56)
- Staphylococcus aureus (strain COL): menB (Q5HH38)
- Staphylococcus aureus (strain MRSA252): menB (Q6GI37)
- Staphylococcus aureus (strain MSSA476): menB (Q6GAG7)
- Staphylococcus aureus (strain MW2): menB (Q8NXA0)
- Staphylococcus aureus (strain Mu50 / ATCC 700699): menB (Q99V48)
- Staphylococcus aureus (strain N315): menB (Q7A6A9)
- Staphylococcus epidermidis (strain ATCC 12228 / FDA PCI 1200): menB (Q8CPQ4)
- Staphylococcus epidermidis (strain ATCC 35984 / DSM 28319 / BCRC 17069 / CCUG 31568 / BM 3577 / RP62A): menB (Q5HQC3)
- Staphylococcus haemolyticus (strain JCSC1435): menB (Q4L549)
- Staphylococcus saprophyticus subsp. saprophyticus (strain ATCC 15305 / DSM 20229 / NCIMB 8711 / NCTC 7292 / S-41): menB (Q49WG8)

This is EC 4.1.3.36, 1,4-dihydroxy-2-naphthoyl-CoA synthase.
Other names: DHNA synthetase; dihydroxynaphthoic acid synthetase; naphthoate synthase; o-succinylbenzoyl-CoA 1,4-dihydroxy-2-naphthoate-lyase (cyclizing)
Class: Lyases (EC 4.-.-.-) > Carbon-carbon lyases (EC 4.1.-.-) > Oxo-acid-lyases (EC 4.1.3.-)
Comments:
- This enzyme is involved in the synthesis of 1,4-dihydroxy-2-naphthoate, a branch point metabolite leading to the biosynthesis of menaquinone (vitamin K2, in bacteria), phylloquinone (vitamin K1 in plants), and many plant pigments.
- The coenzyme A group is subsequently removed from the product by EC 3.1.2.28.
